A drug group

The drug group described above: Tirilazad
KEGG drug group DG01007

Members
- D08606  Tirilazad (INN)
- D01930  Tirilazad mesilate (JAN)
- D06168  Tirilazad mesylate (USAN)

Comment
- ATC code: N07XX01
